Causal activity model. Organism: Homo sapiens.

1. activity of WNK4 [sequence orthology: PMID 19690383]
   part of: signal transduction [PMID 19690383]
2. mitochondrial transcription factor activity, enabled by TFAM [direct assay: PMID 2628167]
   part of: mitochondrial transcription [PMID 2628167]
3. aspartate-tRNA ligase activity, enabled by DARS1 [direct assay: PMID 9421509]
   part of: tRNA aminoacylation for protein translation [PMID 9421509]
4. NAD+-protein mono-ADP-ribosyltransferase activity, enabled by TIPARP [direct assay: PMID 11716501]
5. mitochondrial promoter sequence-specific DNA binding, enabled by TFAM [direct assay: PMID 2628167]

Gene products: DARS1, TFAM, TIPARP, WNK4

Model: Annotations from mouse models (Human)
Copied from: gomodel:62183af000000355